Pathway figure: Schematic presentation of the biosynthetic pathway from (S)-norcoclaurine to codeine, laudanine, and (S)-scoulerine in P
Paper: The roles of latex and the vascular bundle in morphine biosynthesis in the opium poppy, Papaver somniferum. Marion Weid, et al. Proc Natl Acad Sci U S A. 2004 Sep 21;101(38):13957-13962. PMC518766, F1

Caption: Schematic presentation of the biosynthetic pathway from (S)-norcoclaurine to codeine, laudanine, and (S)-scoulerine in P. somniferum. The positions of the enzymes localized in this study are indicated in bold print.
